Caption: Inorganic sulfur uptake and assimilation pathways converge to be separately condensed with O-acetylserine to form cysteine. Transcriptional regulator, CysB, up-regulates the sulfur uptake (cysPUWA, sbp) and sulfur reduction pathways (cysC,D,G,H,I,J,N), in the presence of the readily forming O-acetylserine isoform, N-acetylserine. Cysteine feeds into de novo synthesis of sulfur-containing metabolites, such as methionine, glutathione, thioredoxin and Fe-S clusters. Cysteine inhibits CysE via feedback inhibition. Cysteine can be catabolized by cysteine desulfhydrase to release pyruvate, ammonia and sulfide.
Paper: Combatting antimicrobial resistance via the cysteine biosynthesis pathway in bacterial pathogens. Joanna L. Hicks, et al. Biosci Rep. 2022 Oct 28;42(10):BSR20220368. PMC9547175, F1
Pathway figure: Sulfur acquisition and assimilation pathways in bacteria
